# TGFBR1+TGFBR2
Organism: Homo sapiens

Ligands in cell-cell communication lists:
1. TGFB1 (Transforming growth factor beta-1 proprotein): listed by CellCall (via LIANA), CellChatDB (via LIANA), CellChatDB v2, CellPhoneDB (via LIANA), CellPhoneDB v5, ICELLNET (via LIANA), ICELLNET v2, LIANA consensus, OmniPath ligrecextra; TGFb signalling; secreted signaling; KEGG: hsa04350; Signaling by Transforming growth factor; ligand-receptor; Cytokine: TGF; stimulation; PMID 7693660, 1333888, 8242743
2. TGFB2 (Transforming growth factor beta-2 proprotein): listed by CellCall (via LIANA), CellChatDB (via LIANA), CellChatDB v2, CellPhoneDB (via LIANA), CellPhoneDB v5, ICELLNET (via LIANA), ICELLNET v2, LIANA consensus, OmniPath ligrecextra; TGFb signalling; secreted signaling; KEGG: hsa04350; Signaling by Transforming growth factor; ligand-receptor; Cytokine: TGF; stimulation; PMID 7693660
3. TGFB3 (Transforming growth factor beta-3 proprotein): listed by CellCall (via LIANA), CellChatDB (via LIANA), CellChatDB v2, CellPhoneDB (via LIANA), CellPhoneDB v5, ICELLNET (via LIANA), ICELLNET v2, LIANA consensus, OmniPath ligrecextra; TGFb signalling; secreted signaling; KEGG: hsa04350; Signaling by Transforming growth factor; ligand-receptor; Cytokine: TGF; stimulation; PMID 7693660
4. BAMBI (BMP and activin membrane-bound inhibitor homolog): listed by OmniPath ligrecextra; inhibition